Automatic matches of the figure's words to Homo sapiens gene names (unchecked): EGFR, GRB2, AP2M1, UBC, TNFAIP3

Caption: Model for epithelial cell activation and EGFR trafficking induced by C. albicans. (A) During epithelial infection, C. albicans hyphae form an invasion pocket, predominantly through the binding of the fungal adhesin/invasin Als3p to the EGFR/HER2 complex on epithelial cells. Hyphae secrete the cytolytic peptide toxin candidalysin, which accumulates in the invasion pocket prior to forming pores in the plasma membrane, triggering calcium influx and cell damage (LDH release). Calcium influx stimulates the activation of matrix metalloproteinases, which release surface-tethered epidermal growth factor receptor (EGFR) ligands, epigen (EPGN), epiregulin (EREG), and amphiregulin (AREG). (B) These ligands bind to EGFR, triggering receptor dimerization and activation. (C) EGFR activation induces ERK1/2 phosphorylation and the subsequent activation of the transcription factor c-Fos. This leads to the expression of cytokines (G-CSF, GM-CSF, IL-1α, and IL-1β), which are released from the cell, inducing neutrophil recruitment and type 17 immunity. (D) In parallel, candidalysin activates the p38-MAPK pathway, which can also activate EGFR and Hsp27 and controls IL-6 secretion. (E) Candidalysin also drives the upregulation of ubiquitin C (UBC) and ubiquitin pathway-associated genes such as USPs and TNFAIP3, as well as an increase in total protein ubiquitination. (F) Once EGFR is activated, adaptor protein Grb2 is recruited, and EGFR is ubiquitinated. (G) EGFR is then internalized into early endosomes, trafficked into multivesicular bodies (MVBs), and finally degraded in lysosomes. The degradation of EGFR negatively regulates EGFR signaling. This model is based on in vitro data. Figure created with BioRender.com
Paper: Candida albicans-induced ubiquitination of EGFR reveals novel host–fungal interaction pathways. Léa Lortal, et al. mBio. 2026 Feb;17(2). PMC12892998, F7
Pathway figure: Epithelial cell activation and EGFR trafficking induced by C
